Relations of Homo sapiens LYPD6B in Comparative Toxicogenomics Database, through Pathway Commons
This database curates links between chemicals and genes. Its gene-to-gene pairs are inferred by rule, often only because both genes are linked to the same chemical, so the cited papers may not show a direct effect.

LYPD6B has its expression controlled by NOG [PMID 27188386]; TGFB1 [PMID 30165855].
LYPD6B is affected by 17beta-estradiol [PMID 30165855, 31614463]; Arsenic [PMID 32525701]; all-trans-retinoic acid [PMID 21934132, 33167477]; avobenzone [PMID 31016361]; benzo[a]pyrene [PMID 22316170, 27901495]; bisphenol A [PMID 31601247]; diallyl trisulfide [PMID 34995734]; dorsomorphin [PMID 27188386]; fulvestrant [PMID 31601247]; nickel sulfate [PMID 22714537]; phenylmercury acetate [PMID 26272509, 27188386]; potassium chromate [PMID 22714537]; sodium arsenite [PMID 22714537]; trichostatin A [PMID 24935251, 26705709]; valproic acid [PMID 23179753, 24383497, 26272509, 26705709, 27188386]; zoledronic acid [PMID 24714768].